Metabolism of vitamin K

Organism: Homo sapiens
Source: Reactome R-HSA-6806664; GO: vitamin K metabolic process (GO:0042373)

Parent pathway: Metabolism of fat-soluble vitamins

Vitamin K is a required co-factor in a single metabolic reaction, the gamma-carboxylation of glutamate residues of proteins catalyzed by GGCX (gamma-carboxyglutamyl carboxylase). Substrates of GGCX include blood clotting factors, osteocalcin (OCN), and growth arrest-specific protein 6 (GAS6) (Brenner et al. 1998). Vitamin K is derived from green leafy vegetables as phylloquinone and is synthesized by gut flora as menaquinone-7. These molecules are taken up by intestinal enterocytes with other lipids, packaged into chylomicrons, and delivered via the lymphatic and blood circulation to tissues of the body, notably hepatocytes and osteoblasts, via processes of lipoprotein trafficking (Shearer & Newman 2014; Shearer et al. 2012) described elsewhere in Reactome.
In these tissues, menadiol (reduced vitamin K3) reacts with geranylgeranyl pyrophosphate to form MK4 (vitamin K hydroquinone), the form of the vitamin required as cofactor for gamma-carboxylation of protein glutamate residues (Hirota et al. 2013). The gamma-carboxylation reactions, annotated elsewhere in Reactome as a part of protein metabolism, convert MK4 to its epoxide form, which is inactive as a cofactor. Two related enzymes, VKORC1 and VKORCL1, can each catalyze the reduction of MK4 epoxide to active MK4. VKORC1 activity is essential for normal operation of the blood clotting cascade and for osteocalcin function (Ferron et al. 2015). A physiological function for VKORCL1 has not yet been definitively established (Hammed et al. 2013; Tie et al. 2014).
References, PMID: 25753038, 24085302, 24489112, 23928358, 22516726, 24532791, 9845520

Steps (the source gives no order; links and order are inferred where one step's product is used by another):

(1) VKORC1 inhibitors binds VKORC1 dimer
4-Hydroxycoumarins belong to a class of vitamin K antagonist anticoagulant drug molecules derived from coumarin, a bitter-tasting but sweet-smelling natural substance made by plants. It itself doesn't affect coagulation, but is transformed in mouldy feeds or silages by a number of fungi into active dicumarol, a substance that does have anticoagulant properties. Identified in 1940, dicumarol became the prototypical drug of the 4-hydroxycoumarin anticoagulant drug class but has been superceded by warfarin since the 1950's (Norn et al. 2014). Phenindione was introduced in the early 1950s and acts similarly to warfarin, but it has been associated with hypersensitivity reactions so is now rarely used (Naisbitt et al. 2005). Other coumarin-derivatives commonly prescribed in Europe and other regions are the long-acting phenprocoumon (half-life 140 hours) and short-acting acenocoumarol (half-life 11 hours) (Gadisseur et al. 2002). Warfarin, the more potent form of dicumarol and initially used as rat poison, was introduced as an oral anticoagulant in the 1950s and is currently the most widely used oral anticoagulant. Although the working mechanism of the 4-Hydroxycoumarin drugs is similar, there are some important differences in pharmacokinetics between them (Verhoef et al. 2014).
The reduction of vitamin K 2,3-epoxide (MK4 epoxide) by VKORC1 is essential to sustain gamma-carboxylation of vitamin K-dependent proteins such as the clotting factors II, VII, IX and X. The anticoagulant drug warfarin inhibits VKORC1 (Whitlon et al. 1978), thereby reducing clotting ability (Choonara et al. 1985, 1988), which is used as a treatment for thrombotic disorders such as deep vein thrombosis (DVT), pulmonary embolism and to prevent stroke (Ageno et al. 2012). A common side-effect of warfarin anticoagulation is bleeding which can be counteracted by vitamin K supplementation (Ageno et al. 2012). The exact mechanism by which warfarin inhibits VKORC1 remains elusive. Several recent mechanistic studies suggest competitive binding of a key residue in VKORC1 (Czogalla et al. 2017) or blockage of a dynamic electron-transfer process in VKORC1 (Shen et al. 2017). New oral anticoagulants (NOAC; rivaroxaban, dabigatran, apixaban) have become available as an alternative to warfarin anticoagulation. Unlike warfarin, they are fast-acting and don't require routine coagulation monitoring (Gomez-Outes et al. 2013).
VKORC1 inhibitors [cytosol] + VKORC1 dimer [endoplasmic reticulum membrane] → VKORC1 inhibitors:VKORC1 dimer [endoplasmic reticulum membrane]
Where:
  VKORC1 inhibitors = any of dicumarol, phenindione, phenprocoumon, warfarin, acenocoumarol
  dicumarol = dicumarol [Guide to Pharmacology:6808]
  phenindione = phenindione [Guide to Pharmacology:6838]
  phenprocoumon = phenprocoumon [Guide to Pharmacology:6839]
  warfarin = warfarin [Guide to Pharmacology:6853]
  acenocoumarol = acenocoumarol [Guide to Pharmacology:9015]
  VKORC1 dimer = complex of 2 VKORC1
  VKORC1 inhibitors:VKORC1 dimer = complex of VKORC1 dimer, VKORC1 inhibitors
References, PMID: 27941861, 25639072, 4091996, 24455237, 646989, 15743920, 23919835, 3370190, 27918545, 22315269, 12060134
Next: step 2

(2) MK4 epoxide => MK4
The regeneration of reduced vitamin K (vitamin K hydroquinone) from vitamin K epoxide is catalyzed by vitamin K epoxide reductase (VKORC1) (Sadler 2004). Two important features of this reaction remain unclear. First, dithiothreitol functions efficiently as a reductant in vitro (Wallin & Martin 1985), but the in vivo reductant remains unknown. Second, while people homozygous for mutations in VKORC1 protein lack epoxide reductase activity (Rost et al. 2004) and cultured insect cells transfected with the cloned human VKORC1 gene express vitamin K epoxide reductase activity (Li et al. 2004), the possibility that the active form of the enzyme is a complex with other proteins cannot be formally excluded.
4-Hydroxycoumarins belong to a class of vitamin K antagonist anticoagulant drug molecules derived from coumarin, a bitter-tasting but sweet-smelling natural substance made by plants. It itself doesn't affect coagulation, but is transformed in mouldy feeds or silages by a number of fungi into active dicumarol, a substance that does have anticoagulant properties. Identified in 1940, dicumarol became the prototypical drug of the 4-hydroxycoumarin anticoagulant drug class but has been superceded by warfarin since the 1950's (Norn et al. 2014). Phenindione was introduced in the early 1950s and acts similarly to warfarin, but it has been associated with hypersensitivity reactions so is now rarely used (Naisbitt et al. 2005). Other coumarin-derivatives commonly prescribed in Europe and other regions are long-acting phenprocoumon (half-life 140 hours) and short-acting acenocoumarol (half-life 11 hours) (Gadisseur et al. 2002). Warfarin, the more potent form of dicumarol and initially used as rat poison, was introduced as an oral anticoagulant in the 1950s and is currently the most widely used oral anticoagulant. Although the working mechanism of the 4-Hydroxycoumarin drugs is similar, there are some important differences in pharmacokinetics between them (Verhoef et al. 2014).
The reduction of vitamin K 2,3-epoxide (MK4 epoxide) by VKORC1 is essential to sustain gamma-carboxylation of vitamin K-dependent proteins such as the clotting factors II, VII, IX and X. The anticoagulant drug warfarin inhibits VKORC1 (Whitlon et al. 1978), thereby reducing clotting ability (Choonara et al. 1985, 1988), which is used as a treatment for thrombotic disorders such as deep vein thrombosis (DVT), pulmonary embolism and to prevent stroke (Ageno et al. 2012). A common side-effect of warfarin anticoagulation is bleeding which can be counteracted by vitamin K supplementation (Ageno et al. 2012). The exact mechanism by which warfarin inhibits VKORC1 remains elusive. Several recent mechanistic studies suggest competitive binding of a key residue in VKORC1 (Czogalla et al. 2017) or blockage of a dynamic electron-transfer process in VKORC1 (Shen et al. 2017). New oral anticoagulants (NOAC; rivaroxaban, dabigatran, apixaban) have become available as an alternative to warfarin anticoagulation. Unlike warfarin, they are fast-acting and don't require routine coagulation monitoring (Gomez-Outes et al. 2013).
2 H+ + MK4 epoxide → MK4
Takes place in: endoplasmic reticulum lumen
Catalyst: VKORC1 dimer [endoplasmic reticulum membrane], vitamin-K-epoxide reductase (warfarin-sensitive) activity (EC 1.17.4.4)
Inhibitors (-): VKORC1 inhibitors:VKORC1 dimer [endoplasmic reticulum membrane]
Where:
  MK4 epoxide = 2,3-epoxymenatetrenone
  MK4 = menaquinone-4
References, PMID: 25639072, 3932474, 24455237, 14765176, 23919835, 3370190, 22315269, 27918545, 27941861, 4091996, 14765194, 646989, 15743920, 14765195, 12060134
Follows, from another pathway: GGCX gamma-carboxylates 3D-F9(29-461) (pro-factor IX) (in Gamma-carboxylation of protein precursors); GGCX gamma-carboxylates F7(21-466) (pro-factor VII) (in Gamma-carboxylation of protein precursors); GGCX gamma-carboxylates 3D-F10(32-179) (pro-factor X light chain) (in Gamma-carboxylation of protein precursors); GGCX gamma-carboxylates F2(25-622) (pro-prothrombin) (in Gamma-carboxylation of protein precursors); GGCX gamma-carboxylates 3D-PROC(33-197) (pro-protein C light chain) (in Gamma-carboxylation of protein precursors); GGCX gamma-carboxylates PROS1(25-676) (pro-protein S) (in Gamma-carboxylation of protein precursors); GGCX gamma-carboxylates PROZ(24-400) (pro-protein Z) (in Gamma-carboxylation of protein precursors); GGCX gamma-carboxylates GAS6(31-691) (pro-GAS6) (in Gamma-carboxylation of protein precursors); GGCX gamma-carboxylates BGLAP(24-100) (pro-osteocalcin) (in Gamma-carboxylation of protein precursors)
Leads on, in another pathway, to: GGCX gamma-carboxylates 3D-F10(32-179) (pro-factor X light chain) (in Gamma-carboxylation of protein precursors); GGCX gamma-carboxylates F2(25-622) (pro-prothrombin) (in Gamma-carboxylation of protein precursors); GGCX gamma-carboxylates PROS1(25-676) (pro-protein S) (in Gamma-carboxylation of protein precursors); GGCX gamma-carboxylates F7(21-466) (pro-factor VII) (in Gamma-carboxylation of protein precursors); GGCX gamma-carboxylates PROZ(24-400) (pro-protein Z) (in Gamma-carboxylation of protein precursors); GGCX gamma-carboxylates BGLAP(24-100) (pro-osteocalcin) (in Gamma-carboxylation of protein precursors); GGCX gamma-carboxylates 3D-PROC(33-197) (pro-protein C light chain) (in Gamma-carboxylation of protein precursors); GGCX gamma-carboxylates 3D-F9(29-461) (pro-factor IX) (in Gamma-carboxylation of protein precursors); GGCX gamma-carboxylates GAS6(31-691) (pro-GAS6) (in Gamma-carboxylation of protein precursors)

(3) MK4 epoxide => MK4
VKORC1L1 (Vitamin K epoxide reductase complex subunit 1-like protein 1) in the endoplasmic reticulum catalyzes the reduction of MK4 epoxide to MK4, the active form of vitamin K. A physiological role for this reaction has not been established (Hammed et al. 2013; Tie et al. 2014; Westhofen et al. 2011).
2 H+ + MK4 epoxide → MK4
Takes place in: endoplasmic reticulum lumen
Catalyst: VKORC1L1 [endoplasmic reticulum membrane], vitamin-K-epoxide reductase (warfarin-sensitive) activity (EC 1.17.4.4)
References, PMID: 23928358, 24532791, 21367861

(4) UBIA1D prenylates menadione to form MK4 (vitamin K hydroquinone)
UBIAD1 (UbiA prenyltransferase domain-containing protein 1) in the endoplasmic reticulum catalyzes the transfer of a geranylgeranyl group from GGPP (geranylgeranyl pyrophosphate)to menadione to form MK4 (vitamin K hydroquinone, menatetrenone) (Nakagawa et al. 2010; Hirota et al. 2013, 2015; Schumacher et al. 2015).
GGPP + menadione → PPi + MK4
Takes place in: endoplasmic reticulum lumen
Catalyst: UBIAD1 [endoplasmic reticulum membrane], prenyltransferase activity (EC 2.5.1)
Where:
  GGPP = geranylgeranyl diphosphate(3-)
References, PMID: 25742604, 24085302, 25874989, 20953171
Leads on, in another pathway, to: GGCX gamma-carboxylates 3D-F10(32-179) (pro-factor X light chain) (in Gamma-carboxylation of protein precursors); GGCX gamma-carboxylates F2(25-622) (pro-prothrombin) (in Gamma-carboxylation of protein precursors); GGCX gamma-carboxylates PROS1(25-676) (pro-protein S) (in Gamma-carboxylation of protein precursors); GGCX gamma-carboxylates F7(21-466) (pro-factor VII) (in Gamma-carboxylation of protein precursors); GGCX gamma-carboxylates PROZ(24-400) (pro-protein Z) (in Gamma-carboxylation of protein precursors); GGCX gamma-carboxylates BGLAP(24-100) (pro-osteocalcin) (in Gamma-carboxylation of protein precursors); GGCX gamma-carboxylates 3D-PROC(33-197) (pro-protein C light chain) (in Gamma-carboxylation of protein precursors); GGCX gamma-carboxylates 3D-F9(29-461) (pro-factor IX) (in Gamma-carboxylation of protein precursors); GGCX gamma-carboxylates GAS6(31-691) (pro-GAS6) (in Gamma-carboxylation of protein precursors)

Participating genes (3): UBIAD1, VKORC1, VKORC1L1